Simazine
Homo sapiens, Comparative Toxicogenomics Database, MeSH D012839

Simazine results in decreased expression of protein:
- NOS2, NOS3, RXFP1 (PMID 27431321)
- IFNG, TNF (PMID 10883730)

Simazine results in decreased expression of mRNA:
- NOS2, NOS3, RXFP1 (PMID 27431321)

Simazine results in increased expression of mRNA:
- CYP19A1 (PMID 10746939)
- NR5A1 (PMID 17520059)

Simazine results in increased activity of protein:
- CYP19A1 (PMID 10746939)

Simazine binds to protein:
- ESR1 (PMID 8858116)

Simazine affects the expression of mRNA:
- GPER1 (PMID 26955487)

Simazine results in decreased activity of protein:
- PDE4A (PMID 21251949)

Simazine affects the activity of protein:
- PDE5A (PMID 21251949)

Interactions in context:
- 2-(4-morpholinyl)-8-phenyl-4H-1-benzopyran-4-one inhibits the reaction [Simazine results in decreased expression of and results in decreased phosphorylation of AKT1 protein] (PMID 27431321)
- Simazine results in decreased expression of and results in decreased phosphorylation of AKT1 protein (PMID 27431321)
- U 0126 inhibits the reaction [Simazine results in decreased expression of and results in decreased phosphorylation of AKT1 protein] (PMID 27431321)
- Simazine promotes the reaction [CGB3 protein results in increased abundance of Testosterone] (PMID 19368227)
- formestane inhibits the reaction [Simazine results in increased activity of CYP19A1 protein] (PMID 10746939)
- CYP1A1 protein results in increased metabolism of Simazine (PMID 16248553)
- CYP1A2 protein results in decreased susceptibility to Simazine (PMID 26771455)
- Simazine inhibits the reaction [Estradiol binds to and results in increased activity of ESR1 protein] (PMID 8858116)
- 2-(4-morpholinyl)-8-phenyl-4H-1-benzopyran-4-one inhibits the reaction [Simazine results in decreased expression of and results in decreased phosphorylation of MAPK1 protein] (PMID 27431321)
- Simazine results in decreased expression of and results in decreased phosphorylation of MAPK1 protein (PMID 27431321)
- U 0126 inhibits the reaction [Simazine results in decreased expression of and results in decreased phosphorylation of MAPK1 protein] (PMID 27431321)
- 2-(4-morpholinyl)-8-phenyl-4H-1-benzopyran-4-one inhibits the reaction [Simazine results in decreased expression of and results in decreased phosphorylation of MAPK3 protein] (PMID 27431321)
- Simazine results in decreased expression of and results in decreased phosphorylation of MAPK3 protein (PMID 27431321)
- U 0126 inhibits the reaction [Simazine results in decreased expression of and results in decreased phosphorylation of MAPK3 protein] (PMID 27431321)
- 2-(4-morpholinyl)-8-phenyl-4H-1-benzopyran-4-one inhibits the reaction [Simazine results in decreased expression of NOS2 protein] (PMID 27431321)
- U 0126 inhibits the reaction [Simazine results in decreased expression of NOS2 protein] (PMID 27431321)
- 2-(4-morpholinyl)-8-phenyl-4H-1-benzopyran-4-one inhibits the reaction [Simazine results in decreased expression of NOS3 protein] (PMID 27431321)
- U 0126 inhibits the reaction [Simazine results in decreased expression of NOS3 protein] (PMID 27431321)
- Simazine inhibits the reaction [RLN1 protein binds to RXFP1 protein] (PMID 27431321)

Effects on cell and tissue processes:
- Simazine promotes the reaction [Testosterone results in increased androgen receptor signaling pathway] (PMID 19368227)
- Simazine affects cell population proliferation, in Ovary, Granulosa Cells, Cell Line, Tumor (PMID 25461544)
- 2-(4-morpholinyl)-8-phenyl-4H-1-benzopyran-4-one inhibits the reaction [Simazine affects cellular nitric oxide homeostasis], in Ovarian Follicle, Cell Line (PMID 27431321)
- RXFP1 protein affects the reaction [Simazine affects cellular nitric oxide homeostasis], in Ovarian Follicle, Cell Line (PMID 27431321)
- RXFP1 protein affects the reaction [Simazine affects cellular nitric oxide homeostasis], in Endometrium, Cell Line (PMID 27431321)
- Simazine affects cellular nitric oxide homeostasis, in Ovarian Follicle, Cell Line (PMID 27431321)
- Simazine affects cellular nitric oxide homeostasis, in Endometrium, Cell Line (PMID 27431321)
- U 0126 inhibits the reaction [Simazine affects cellular nitric oxide homeostasis], in Ovarian Follicle, Cell Line (PMID 27431321)
